Reactions and enzymes of one metabolic pathway
- very-long-chain enoyl-CoA reductase (EC 1.3.1.93) [Homo sapiens TECR; Mus musculus Tecr; Saccharomyces cerevisiae S288C TSC13; Arabidopsis thaliana ECR]: a very-long-chain acyl-CoA + NADP+ = a very-long-chain trans-2,3-dehydroacyl-CoA + NADPH + H+
   note: natural substrates
   ids: MetaCyc RXN-13307; BRENDA BR50149
- acyl-CoA dehydrogenase (NADP+) (EC 1.3.1.8); very-long-chain enoyl-CoA reductase (EC 1.3.1.93) [Homo sapiens TECR; Mus musculus Tecr; Saccharomyces cerevisiae S288C TSC13; Arabidopsis thaliana ECR]: trans-2-eicosenoyl-CoA + NADPH = eicosanoyl-CoA + NADP+
   note: natural substrates
   ids: MetaCyc RXN-13306; BRENDA BS258628
- very-long-chain 3-oxoacyl-CoA synthase (EC 2.3.1.199) [Homo sapiens ELOVL1, ELOVL2, ELOVL3, ELOVL4, ELOVL5, ELOVL6, ELOVL7; Mus musculus Elovl1, Elovl2, Elovl3, Elovl4, Elovl5, Elovl6, Elovl7; Saccharomyces cerevisiae S288C ELO1, ELO2, ELO3; Arabidopsis thaliana FDH, KCS11, KCS12, HIC, KCS14, KCS15, KCS16, KCS17, FAE1, KCS19, KCS1, KCS20]: stearoyl-CoA + malonyl-CoA = CoA + 3-oxo-eicosanoyl-CoA + CO2
   note: natural substrates
   ids: MetaCyc RXN-13294; BRENDA BS421527
- very-long-chain 3-oxoacyl-CoA synthase (EC 2.3.1.199) [Homo sapiens ELOVL1, ELOVL2, ELOVL3, ELOVL4, ELOVL5, ELOVL6, ELOVL7; Mus musculus Elovl1, Elovl2, Elovl3, Elovl4, Elovl5, Elovl6, Elovl7; Saccharomyces cerevisiae S288C ELO1, ELO2, ELO3; Arabidopsis thaliana FDH, KCS11, KCS12, HIC, KCS14, KCS15, KCS16, KCS17, FAE1, KCS19, KCS1, KCS20]: malonyl-CoA + arachidoyl-CoA + H+ = 3-oxobehenoyl-CoA + CO2 + coenzyme A
   note: natural substrates
   ids: MetaCyc RXN-13295
- very-long-chain 3-oxoacyl-CoA synthase (EC 2.3.1.199) [Homo sapiens ELOVL1, ELOVL2, ELOVL3, ELOVL4, ELOVL5, ELOVL6, ELOVL7; Mus musculus Elovl1, Elovl2, Elovl3, Elovl4, Elovl5, Elovl6, Elovl7; Saccharomyces cerevisiae S288C ELO1, ELO2, ELO3; Arabidopsis thaliana FDH, KCS11, KCS12, HIC, KCS14, KCS15, KCS16, KCS17, FAE1, KCS19, KCS1, KCS20]: malonyl-CoA + lignoceroyl-CoA + H+ = 3-oxocerotoyl-CoA + CO2 + coenzyme A
   note: natural substrates
   ids: MetaCyc RXN-13296
- very-long-chain 3-oxoacyl-CoA synthase (EC 2.3.1.199) [Homo sapiens ELOVL1, ELOVL2, ELOVL3, ELOVL4, ELOVL5, ELOVL6, ELOVL7; Mus musculus Elovl1, Elovl2, Elovl3, Elovl4, Elovl5, Elovl6, Elovl7; Saccharomyces cerevisiae S288C ELO1, ELO2, ELO3; Arabidopsis thaliana FDH, KCS11, KCS12, HIC, KCS14, KCS15, KCS16, KCS17, FAE1, KCS19, KCS1, KCS20]: malonyl-CoA + docosanoyl-CoA + H+ = 3-oxolignoceroyl-CoA + CO2 + coenzyme A
   note: natural substrates
   ids: MetaCyc RXN-13297
- very-long-chain 3-oxoacyl-CoA reductase (EC 1.1.1.330) [Homo sapiens HSD17B12; Mus musculus Hsd17b12; Saccharomyces cerevisiae S288C IFA38; Arabidopsis thaliana KCR1]: (3R)-3-hydroxy-arachidoyl-CoA + NADP+ = 3-oxo-arachidoyl-CoA + NADPH + H+
   note: natural substrates
   ids: MetaCyc RXN-13298; BRENDA BS422183
- very-long-chain (3R)-3-hydroxyacyl-CoA dehydratase (EC 4.2.1.134) [Homo sapiens HACD1, HACD2, HACD3, HACD4; Mus musculus Hacd1, Hacd2, Hacd3, Hacd4; Saccharomyces cerevisiae S288C PHS1; Arabidopsis thaliana PAS2]: (3R)-3-hydroxy-arachidoyl-CoA = trans-arachido-2-enoyl-CoA + H2O
   note: natural substrates
   ids: MetaCyc RXN-13302
- very-long-chain 3-oxoacyl-CoA reductase (EC 1.1.1.330) [Homo sapiens HSD17B12; Mus musculus Hsd17b12; Saccharomyces cerevisiae S288C IFA38; Arabidopsis thaliana KCR1]: (3R)-3-hydroxy-lignoceroyl-CoA + NADP+ = 3-oxo-lignoceroyl-CoA + NADPH + H+
   note: natural substrates
   ids: MetaCyc RXN-13300; BRENDA BS422184
- very-long-chain enoyl-CoA reductase (EC 1.3.1.93) [Homo sapiens TECR; Mus musculus Tecr; Saccharomyces cerevisiae S288C TSC13; Arabidopsis thaliana ECR]: lignoceroyl-CoA + NADP+ = trans-lignocer-2-enoyl-CoA + NADPH + H+
   note: natural substrates
   ids: MetaCyc RXN-13308
- very-long-chain 3-oxoacyl-CoA reductase (EC 1.1.1.330) [Homo sapiens HSD17B12; Mus musculus Hsd17b12; Saccharomyces cerevisiae S288C IFA38; Arabidopsis thaliana KCR1]: (3R)-3-hydroxybehenoyl-CoA + NADP+ = 3-oxobehenoyl-CoA + NADPH + H+
   note: natural substrates
   ids: MetaCyc RXN-13299
- very-long-chain (3R)-3-hydroxyacyl-CoA dehydratase (EC 4.2.1.134) [Homo sapiens HACD1, HACD2, HACD3, HACD4; Mus musculus Hacd1, Hacd2, Hacd3, Hacd4; Saccharomyces cerevisiae S288C PHS1; Arabidopsis thaliana PAS2]: (3R)-3-hydroxybehenoyl-CoA = trans-docos-2-enoyl-CoA + H2O
   note: natural substrates
   ids: MetaCyc RXN-13303
- very-long-chain 3-oxoacyl-CoA reductase (EC 1.1.1.330) [Homo sapiens HSD17B12; Mus musculus Hsd17b12; Saccharomyces cerevisiae S288C IFA38; Arabidopsis thaliana KCR1]: (3R)-3-hydroxycerotoyl-CoA + NADP+ = 3-oxocerotoyl-CoA + NADPH + H+
   note: natural substrates
   ids: MetaCyc RXN-13301
- very-long-chain (3R)-3-hydroxyacyl-CoA dehydratase (EC 4.2.1.134) [Homo sapiens HACD1, HACD2, HACD3, HACD4; Mus musculus Hacd1, Hacd2, Hacd3, Hacd4; Saccharomyces cerevisiae S288C PHS1; Arabidopsis thaliana PAS2]: (3R)-3-hydroxycerotoyl-CoA = trans-cerot-2-enoyl-CoA + H2O
   note: natural substrates
   ids: MetaCyc RXN-13305
- very-long-chain (3R)-3-hydroxyacyl-CoA dehydratase (EC 4.2.1.134) [Homo sapiens HACD1, HACD2, HACD3, HACD4; Mus musculus Hacd1, Hacd2, Hacd3, Hacd4; Saccharomyces cerevisiae S288C PHS1; Arabidopsis thaliana PAS2]: (3R)-3-hydroxylignoceroyl-CoA = trans-lignocer-2-enoyl-CoA + H2O
   note: natural substrates
   ids: MetaCyc RXN-13304
- very-long-chain enoyl-CoA reductase (EC 1.3.1.93) [Homo sapiens TECR; Mus musculus Tecr; Saccharomyces cerevisiae S288C TSC13; Arabidopsis thaliana ECR]: cerotoyl-CoA + NADP+ = trans-cerot-2-enoyl-CoA + NADPH + H+
   note: natural substrates
   ids: MetaCyc RXN-13309
Gene names in square brackets are Swiss-Prot proteins with that EC number.

Pathway: very long chain fatty acid biosynthesis II (MetaCyc pathway; reactions matched in BKMS-react)